Relations of Homo sapiens PA2G4 in PhosphoSitePlus, through Pathway Commons

PA2G4 has its phosphorylation controlled by CDK2 [PMID 25154617]; PAK1 [PMID 18283314, 23361053]; PRKCA [PMID 11325528, 16642037, 17316401, 17951246, 22496350, 25691158]; PRKCD [PMID 16642037, 17316401, 17951246, 22496350, 25691158].